Undecaprenyl diphosphate galactose-rhamnose-mannose-abequose (cpd29730) in ModelSEED biochemistry

BiGG udcpo4

Formed in:
- CDP-abequose + Undecaprenyl diphosphate galactose-rhamnose-mannose <=> H+ + CDP + Undecaprenyl diphosphate galactose-rhamnose-mannose-abequose (rxn30535)
Consumed in:
- Acetyl-CoA + Undecaprenyl diphosphate galactose-rhamnose-mannose-abequose <=> CoA + Undecaprenyl diphosphate galactose-rhamnose-mannose-abequose-acetyl (rxn30505)